Organism: Escherichia coli K-12 MG1655
Location: Cell inner membrane; Multi-pass membrane protein
General function: Involved in C4-dicarboxylate transmembrane transporter activity
Specific function: Responsible for the transport of C4-dicarboxylates from the periplasm across the inner membrane

## Gene Ontology
Component: cell part; integral to membrane; intrinsic to membrane; membrane part
Function: C4-dicarboxylate transmembrane transporter activity; carboxylic acid transmembrane transporter activity; dicarboxylic acid transmembrane transporter activity; organic acid transmembrane transporter activity; substrate-specific transmembrane transporter activity; transmembrane transporter activity; transporter activity
Process: C4-dicarboxylate transport; carboxylic acid transport; dicarboxylic acid transport; establishment of localization; organic acid transport; transport

## References
PMID 11258796, PMID 11206551

Protein: Anaerobic C4-dicarboxylate transporter dcuB (dcuB, Z5725, UniProt P0ABP1)